Equation: 3-hydroxyphenylacetate + NADH + O2 + H(+) = homogentisate + NAD(+) + H2O
Left side:
- 3-hydroxyphenylacetate: CHEBI:58149; formula C8H7O3, charge -1; SMILES O=C([O-])Cc1cccc(O)c1
- NADH [NADH(2−)]: CHEBI:57945; formula C21H27N7O14P2, charge -2; SMILES NC(=O)C1=CN([C@@H]2O[C@H](COP(=O)([O-])OP(=O)([O-])OC[C@H]3O[C@@H](n4cnc5c(N)ncnc54)[C@H](O)[C@@H]3O)[C@@H](O)[C@H]2O)C=CC1
- O2 [dioxygen]: CHEBI:15379; formula O2, charge 0; SMILES O=O
- H(+) [hydron]: CHEBI:15378; formula H, charge 1; SMILES [H+]
Right side:
- homogentisate: CHEBI:16169; formula C8H7O4, charge -1; SMILES O=C([O-])Cc1cc(O)ccc1O
- NAD(+) [NAD(1−)]: CHEBI:57540; formula C21H26N7O14P2, charge -1; SMILES NC(=O)c1ccc[n+]([C@@H]2O[C@H](COP(=O)([O-])OP(=O)([O-])OC[C@H]3O[C@@H](n4cnc5c(N)ncnc54)[C@H](O)[C@@H]3O)[C@@H](O)[C@H]2O)c1
- H2O [water]: CHEBI:15377; formula H2O, charge 0; SMILES O
Reaction SMILES (left to right): O=C([O-])CC1=CC(O)=CC=C1.NC(=O)C1=CN([C@@H]2O[C@H](COP(=O)([O-])OP(=O)([O-])OC[C@H]3O[C@@H](N4C=NC5=C4N=CN=C5N)[C@H](O)[C@@H]3O)[C@@H](O)[C@H]2O)C=CC1.O=O.[H+]>>O=C([O-])CC1=CC(O)=CC=C1O.NC(=O)C1=CC=C[N+]([C@@H]2O[C@H](COP(=O)([O-])OP(=O)([O-])OC[C@H]3O[C@@H](N4C=NC5=C4N=CN=C5N)[C@H](O)[C@@H]3O)[C@@H](O)[C@H]2O)=C1.[H]O[H]
Status: approved, chemically balanced.

Enzymes curated in Swiss-Prot (1 proteins, 1 organisms):
- Aspergillus nidulans (Emericella nidulans): phacB (Q078T0; experimental; PMID:10329644, PMID:17189487)

Literature: PMID:17189487, PMID:10329644

Enzyme classification: EC 1.14.13.63, 3-hydroxyphenylacetate 6-hydroxylase
Gene Ontology function: GO:0047094 3-hydroxyphenylacetate 6-hydroxylase activity
Cross-references: MetaCyc 1.14.13.63-RXN; KEGG R02515
Rhea entry RHEA:22208.
